Cholecalciferol (part 1 of 2)
Rattus norvegicus, Comparative Toxicogenomics Database, MeSH D002762

Cholecalciferol affects the expression of mRNA:
- Cyp24a1, Cyp27a1, Ncor1, Ncor2, Thra, Thrb (PMID 21843606)

Cholecalciferol results in increased expression of mRNA:
- Bglap (PMID 19759027)
- Cyp27b1 (PMID 21843606)

Cholecalciferol deficiency results in decreased expression of protein:
- Nos3 (PMID 29408903)
- Slc6a11 (PMID 30367913)

Cholecalciferol results in decreased expression of mRNA:
- Pth (PMID 11332696)
- Trps1 (PMID 19759027)

Cholecalciferol results in increased activity of protein:
- Cat (PMID 34051273)

Cholecalciferol results in increased expression of protein:
- Gja1 (PMID 15685554)

Cholecalciferol deficiency results in increased expression of protein:
- Ptgs2 (PMID 29408903)

Cholecalciferol results in decreased secretion of protein:
- Pth (PMID 11332696)

Interactions in context:
- [Cholecalciferol co-treated with Dietary Fats co-treated with Particulate Matter] results in increased expression of ABCA1 mRNA (PMID 36603807)
- [Cholecalciferol co-treated with Nicotine] results in decreased expression of ADM2 protein (PMID 19910445)
- Calcium Carbonate promotes the reaction [Cholecalciferol inhibits the reaction [[Cadmium Chloride results in increased abundance of Cadmium] which results in increased expression of CACNA1G mRNA]] (PMID 37244046)
- Calcium Carbonate promotes the reaction [Cholecalciferol inhibits the reaction [[Cadmium Chloride results in increased abundance of Cadmium] which results in increased expression of CACNA1G protein]] (PMID 37244046)
- Cholecalciferol inhibits the reaction [[Cadmium Chloride results in increased abundance of Cadmium] which results in increased expression of CACNA1G mRNA] (PMID 37244046)
- Cholecalciferol inhibits the reaction [[Cadmium Chloride results in increased abundance of Cadmium] which results in increased expression of CACNA1G protein] (PMID 37244046)
- Calcium Carbonate promotes the reaction [Cholecalciferol inhibits the reaction [[Cadmium Chloride results in increased abundance of Cadmium] which results in decreased expression of CACNA1S mRNA]] (PMID 37244046)
- Calcium Carbonate promotes the reaction [Cholecalciferol inhibits the reaction [[Cadmium Chloride results in increased abundance of Cadmium] which results in decreased expression of CACNA1S protein]] (PMID 37244046)
- Cholecalciferol inhibits the reaction [[Cadmium Chloride results in increased abundance of Cadmium] which results in decreased expression of CACNA1S mRNA] (PMID 37244046)
- Cholecalciferol inhibits the reaction [[Cadmium Chloride results in increased abundance of Cadmium] which results in decreased expression of CACNA1S protein] (PMID 37244046)
- [Cholecalciferol co-treated with Nicotine] results in increased expression of CALCRL protein (PMID 19910445)
- Calcium Carbonate promotes the reaction [Cholecalciferol inhibits the reaction [[Cadmium Chloride results in increased abundance of Cadmium] which results in increased expression of CALM1 mRNA]] (PMID 37244046)
- Calcium Carbonate promotes the reaction [Cholecalciferol inhibits the reaction [[Cadmium Chloride results in increased abundance of Cadmium] which results in increased expression of CALM1 protein]] (PMID 37244046)
- Cholecalciferol inhibits the reaction [[Cadmium Chloride results in increased abundance of Cadmium] which results in increased expression of CALM1 mRNA] (PMID 37244046)
- Cholecalciferol inhibits the reaction [[Cadmium Chloride results in increased abundance of Cadmium] which results in increased expression of CALM1 protein] (PMID 37244046)
- Calcium Carbonate promotes the reaction [Cholecalciferol inhibits the reaction [[Cadmium Chloride results in increased abundance of Cadmium] which results in increased expression of CAMK2A mRNA]] (PMID 37244046)
- Calcium Carbonate promotes the reaction [Cholecalciferol inhibits the reaction [[Cadmium Chloride results in increased abundance of Cadmium] which results in increased expression of CAMK2A protein]] (PMID 37244046)
- Cholecalciferol inhibits the reaction [[Cadmium Chloride results in increased abundance of Cadmium] which results in increased expression of CAMK2A mRNA] (PMID 37244046)
- Cholecalciferol inhibits the reaction [[Cadmium Chloride results in increased abundance of Cadmium] which results in increased expression of CAMK2A protein] (PMID 37244046)
- Cholecalciferol inhibits the reaction [[Cadmium Chloride results in increased abundance of Cadmium] which results in increased expression of CASP3 mRNA] (PMID 37244046)
- Cholecalciferol inhibits the reaction [[Cadmium Chloride results in increased abundance of Cadmium] which results in increased expression of CASP3 protein] (PMID 37244046)
- Cholecalciferol inhibits the reaction [Dietary Fats results in increased cleavage of CASP3 protein] (PMID 29653100)
- Cholecalciferol inhibits the reaction [lead acetate results in decreased activity of CAT protein] (PMID 34051273)
- [Cholecalciferol co-treated with Dietary Fats co-treated with Particulate Matter] results in increased expression of CD36 mRNA (PMID 36603807)
- Cholecalciferol inhibits the reaction [Dietary Fats results in decreased expression of CPT1A mRNA] (PMID 29653100)
- Calcium Carbonate promotes the reaction [Cholecalciferol inhibits the reaction [[Cadmium Chloride results in increased abundance of Cadmium] which results in increased expression of CYP24A1 mRNA]] (PMID 37244046)
- Calcium Carbonate promotes the reaction [Cholecalciferol inhibits the reaction [[Cadmium Chloride results in increased abundance of Cadmium] which results in increased expression of CYP24A1 protein]] (PMID 37244046)
- Cholecalciferol inhibits the reaction [[Cadmium Chloride results in increased abundance of Cadmium] which results in increased expression of CYP24A1 mRNA] (PMID 37244046)
- Cholecalciferol inhibits the reaction [[Cadmium Chloride results in increased abundance of Cadmium] which results in increased expression of CYP24A1 protein] (PMID 37244046)
- Calcium Carbonate promotes the reaction [Cholecalciferol inhibits the reaction [[Cadmium Chloride results in increased abundance of Cadmium] which results in decreased expression of CYP27B1 mRNA]] (PMID 37244046)
- Calcium Carbonate promotes the reaction [Cholecalciferol inhibits the reaction [[Cadmium Chloride results in increased abundance of Cadmium] which results in decreased expression of CYP27B1 protein]] (PMID 37244046)
- Cholecalciferol inhibits the reaction [[Cadmium Chloride results in increased abundance of Cadmium] which results in decreased expression of CYP27B1 mRNA] (PMID 37244046)
- Cholecalciferol inhibits the reaction [[Cadmium Chloride results in increased abundance of Cadmium] which results in decreased expression of CYP27B1 protein] (PMID 37244046)
- [Cholecalciferol co-treated with Dietary Fats co-treated with Particulate Matter] results in increased expression of DLL1 mRNA (PMID 36603807)
- [Cholecalciferol co-treated with Dietary Fats co-treated with Particulate Matter] results in increased expression of DLL1 protein (PMID 36603807)
- [Cholecalciferol co-treated with Dietary Fats co-treated with Particulate Matter] results in decreased expression of DLL4 mRNA (PMID 36603807)
- [Cholecalciferol co-treated with Dietary Fats co-treated with Particulate Matter] results in decreased expression of DLL4 protein (PMID 36603807)
- Cholecalciferol inhibits the reaction [lead acetate results in decreased secretion of FSHB protein] (PMID 34051273)
- Calcium Carbonate promotes the reaction [Cholecalciferol inhibits the reaction [[Cadmium Chloride results in increased abundance of Cadmium] which results in increased expression of GC mRNA]] (PMID 37244046)
- Calcium Carbonate promotes the reaction [Cholecalciferol inhibits the reaction [[Cadmium Chloride results in increased abundance of Cadmium] which results in increased expression of GC protein]] (PMID 37244046)
- Cholecalciferol inhibits the reaction [[Cadmium Chloride results in increased abundance of Cadmium] which results in increased expression of GC mRNA] (PMID 37244046)
- Cholecalciferol inhibits the reaction [[Cadmium Chloride results in increased abundance of Cadmium] which results in increased expression of GC protein] (PMID 37244046)
- Cholecalciferol inhibits the reaction [Dietary Fats results in increased expression of GPT protein] (PMID 29653100)
- Calcium Carbonate promotes the reaction [Cholecalciferol inhibits the reaction [[Cadmium Chloride results in increased abundance of Cadmium] which results in increased expression of HAVCR1 mRNA]] (PMID 37244046)
- Calcium Carbonate promotes the reaction [Cholecalciferol inhibits the reaction [[Cadmium Chloride results in increased abundance of Cadmium] which results in increased expression of HAVCR1 protein]] (PMID 37244046)
- Cholecalciferol inhibits the reaction [[Cadmium Chloride results in increased abundance of Cadmium] which results in increased expression of HAVCR1 mRNA] (PMID 37244046)
- Cholecalciferol inhibits the reaction [[Cadmium Chloride results in increased abundance of Cadmium] which results in increased expression of HAVCR1 protein] (PMID 37244046)
- [Cholecalciferol co-treated with Dietary Fats co-treated with Particulate Matter] results in increased expression of HES1 mRNA (PMID 36603807)
- [Cholecalciferol co-treated with Dietary Fats co-treated with Particulate Matter] results in increased expression of HES1 protein (PMID 36603807)
- [[Dietary Fats co-treated with Cholecalciferol] affects the susceptibility to Particulate Matter] which affects the expression of HES1 protein (PMID 39671242)
- N-(N-(3,5-difluorophenacetyl)alanyl)phenylglycine tert-butyl ester affects the reaction [[[Dietary Fats co-treated with Cholecalciferol] affects the susceptibility to Particulate Matter] which affects the expression of HES1 protein] (PMID 39671242)
- [Dietary Fats co-treated with Cholecalciferol] results in increased expression of HMGB1 mRNA (PMID 20519084)
- Simvastatin inhibits the reaction [[Dietary Fats co-treated with Cholecalciferol] results in increased expression of HMGB1 mRNA] (PMID 20519084)
- Cholecalciferol inhibits the reaction [[Cadmium Chloride results in increased abundance of Cadmium] which results in decreased expression of IL10 protein] (PMID 37244046)
- Cholecalciferol inhibits the reaction [Dietary Fats results in decreased expression of IL10 protein] (PMID 29653100)
- Cholecalciferol inhibits the reaction [lead acetate results in decreased expression of IL10 protein] (PMID 34051273)
- Cholecalciferol inhibits the reaction [[Cadmium Chloride results in increased abundance of Cadmium] which results in increased expression of IL1B protein] (PMID 37244046)
- Cholecalciferol inhibits the reaction [lead acetate results in decreased expression of IL4 protein] (PMID 34051273)
- Cholecalciferol inhibits the reaction [[Cadmium Chloride results in increased abundance of Cadmium] which results in increased expression of IL6 protein] (PMID 37244046)
- Calcium Carbonate promotes the reaction [Cholecalciferol inhibits the reaction [[Cadmium Chloride results in increased abundance of Cadmium] which results in increased expression of ITPR1 mRNA]] (PMID 37244046)
- Calcium Carbonate promotes the reaction [Cholecalciferol inhibits the reaction [[Cadmium Chloride results in increased abundance of Cadmium] which results in increased expression of ITPR1 protein]] (PMID 37244046)
- Cholecalciferol inhibits the reaction [[Cadmium Chloride results in increased abundance of Cadmium] which results in increased expression of ITPR1 mRNA] (PMID 37244046)
- Cholecalciferol inhibits the reaction [[Cadmium Chloride results in increased abundance of Cadmium] which results in increased expression of ITPR1 protein] (PMID 37244046)
- [Cholecalciferol co-treated with Dietary Fats co-treated with Particulate Matter] results in increased expression of JAG1 mRNA (PMID 36603807)
- [Cholecalciferol co-treated with Dietary Fats co-treated with Particulate Matter] results in increased expression of JAG1 protein (PMID 36603807)
- [Cholecalciferol co-treated with Dietary Fats co-treated with Particulate Matter] results in increased expression of JAG2 mRNA (PMID 36603807)
- [Cholecalciferol co-treated with Dietary Fats co-treated with Particulate Matter] results in increased expression of JAG2 protein (PMID 36603807)
- Calcium Carbonate promotes the reaction [Cholecalciferol inhibits the reaction [[Cadmium Chloride results in increased abundance of Cadmium] which results in increased expression of LCN2 mRNA]] (PMID 37244046)
- Calcium Carbonate promotes the reaction [Cholecalciferol inhibits the reaction [[Cadmium Chloride results in increased abundance of Cadmium] which results in increased expression of LCN2 protein]] (PMID 37244046)
- Cholecalciferol inhibits the reaction [[Cadmium Chloride results in increased abundance of Cadmium] which results in increased expression of LCN2 mRNA] (PMID 37244046)
- Cholecalciferol inhibits the reaction [[Cadmium Chloride results in increased abundance of Cadmium] which results in increased expression of LCN2 protein] (PMID 37244046)
- [Cholecalciferol co-treated with Dietary Fats co-treated with Particulate Matter] results in increased expression of LDLR mRNA (PMID 36603807)
- [Cholecalciferol co-treated with Nicotine] results in decreased expression of MGP protein (PMID 19910445)
- [[Dietary Fats co-treated with Cholecalciferol] affects the susceptibility to Particulate Matter] which affects the expression of MMP2 mRNA (PMID 39671242)
- [[Dietary Fats co-treated with Cholecalciferol] affects the susceptibility to Particulate Matter] which affects the expression of MMP2 protein (PMID 39671242)
- [[Dietary Fats co-treated with Cholecalciferol] affects the susceptibility to Particulate Matter] which affects the expression of MMP9 mRNA (PMID 39671242)
- [[Dietary Fats co-treated with Cholecalciferol] affects the susceptibility to Particulate Matter] which affects the expression of MMP9 protein (PMID 39671242)
- Cholecalciferol inhibits the reaction [Dietary Fats results in decreased expression of NFE2L2 mRNA] (PMID 29653100)
- Cholecalciferol inhibits the reaction [Gentamicins results in decreased expression of NFE2L2 mRNA] (PMID 30458643)
- Cholecalciferol promotes the reaction [lead acetate results in increased expression of NFE2L2 mRNA] (PMID 34051273)
- Cholecalciferol inhibits the reaction [lead acetate results in increased expression of NFKB2 mRNA] (PMID 34051273)
- Calcium Carbonate promotes the reaction [Cholecalciferol inhibits the reaction [[Cadmium Chloride results in increased abundance of Cadmium] which results in increased expression of NOS2 mRNA]] (PMID 37244046)
- Calcium Carbonate promotes the reaction [Cholecalciferol inhibits the reaction [[Cadmium Chloride results in increased abundance of Cadmium] which results in increased expression of NOS2 protein]] (PMID 37244046)
- Cholecalciferol inhibits the reaction [[Cadmium Chloride results in increased abundance of Cadmium] which results in increased expression of NOS2 mRNA] (PMID 37244046)
- Cholecalciferol inhibits the reaction [[Cadmium Chloride results in increased abundance of Cadmium] which results in increased expression of NOS2 protein] (PMID 37244046)
- Cholecalciferol inhibits the reaction [Gentamicins results in increased expression of NOS2 protein] (PMID 30458643)
